Starch and Sucrose Metabolism in Saccharomyces cerevisiae
Subsystem of OptFlux repository model iMH805_775, a genome-scale metabolic model of Saccharomyces cerevisiae. It holds 5 reactions.

- 1,3-beta-D-Glucan + H2O <=> D-Glucose in the extracellular. Exo-1,3-beta-glucan glucohydrase (EC 3.2.1.58), no gene assigned. PMID 8458852.
- 1,3-beta-D-Glucan + H2O <=> D-Glucose in the extracellular. Exo-1,3-beta-glucan glucohydrase (EC 3.2.1.6), no gene assigned. PMID 8458852.
- 1,3-beta-D-Glucan + H2O <=> D-Glucose in the extracellular. Exo-1,3-beta-glucan glucohydrase (EC 3.2.1.58), no gene assigned. PMID 8458852.
- 1,3-beta-D-Glucan + H2O <=> D-Glucose in the extracellular. Exo-1,3-beta-glucan glucohydrase (EC 3.2.1.58), no gene assigned. PMID 8458852.
- 1,3-beta-D-Glucan + H2O <=> D-Glucose in the extracellular. Exo-1,3-beta-glucan glucohydrase (EC 3.2.1.58), no gene assigned. PMID 8458852.